Pentose and glucuronate interconversion in Bacillus pumilus (strain SAFR-032)

Class: Carbohydrate metabolism

Member: Uronate isomerase, gene uxaC (BPUM_2987), UniProt A8FHC4, EC 5.3.1.12
  D-glucuronate = D-fructuronate [RHEA:13049]
  aldehydo-D-galacturonate = keto-D-tagaturonate [RHEA:27702]
  Evidence for the pathway: by sequence model
